Irisin, Energy Homeostasis and Male Reproduction
Irisin, Energy Homeostasis and Male Reproduction. Pallav Sengupta, et al. Front Physiol. 2021;12:746049. PMC8490744, F2

Mechanism of irisin actions linking energy homeostasis, obesity, inflammation, and male reproduction. (A) Irisin acts via activation of the AMP activated protein kinase (AMPK), P38, MAPK (mitogen activated protein kinase) pathway; (B) irisin-activated pathway upregulates glucose transporter 4 (GLUT4) expression and transportation to membrane, aiding cellular glucose uptake that follows increased glucose metabolism and energy expenditure; (C) irisin also induces the expression of mitochondrial uncoupling protein 1 (UCP1) that aids conversion of white adipose tissue to brown adipose tissue, resulting in raised total body energy expenditure, as well as facilitates pancreatic β-cell regeneration that contribute to irisin-mediated reversing of insulin resistance; (D) irisin downregulates nuclear factor kappa-B (NF-kB) thereby playing role in suppressing inflammatory responses; (E) irisin-induced activation of Nrf2 (nuclear factor erythroid-2 related factor) may increase production of antioxidant enzymes thereby curbing excess reactive oxygen species (ROS) and oxidative stress (OS); (F) irisin may act on the HPG (hypothalamic-pituitary-gonadal) axis or directly upon the testicular cells to regulate male reproductive functions. Moreover, irisin actions to improve metabolic balance as well as to reverse obesity, inflammation and OS, may confer ameliorative impact upon obesity/inflammation/OS-mediated male infertility.

Automatic matches of the figure's words to Homo sapiens gene names (unchecked): AIMP2, SLC2A4, FNDC5, PRKAA1, PRKAA2, PRKAB1, PRKAB2, PRKAG1, PRKAG2, PRKAG3, CRK, MAPK14, MAPK1, GRAP2, AHSA1, POLDIP2, MAPK11, MAPK12, MAPK13, MAPK3, MAPK8, MAPK9, MAPK10, UCP1, NFKB1, RELA, RELB, REL, NFKB2, GABPA, NFE2L2, CGA, LHB, BRD2, FSHB
